aminopropanol phosphate biosynthesis (BRENDA pathway; reactions matched in BKMS-react)

1. (R)-1-aminopropan-2-ol + NAD+ = aminoacetone + NADH + H+
   enzyme: (R)-aminopropanol dehydrogenase (EC 1.1.1.75) [Escherichia coli K-12 gldA]
   note: natural substrates
   ids: KEGG R03759; MetaCyc AMINOPROPDEHYDROG-RXN; BRENDA BR29336
2. L-threonine O-3-phosphate = (R)-1-aminopropan-2-yl phosphate + CO2
   enzyme: threonine-phosphate decarboxylase (EC 4.1.1.81)
   note: natural substrates
   ids: KEGG R06530; MetaCyc 4.1.1.81-RXN; BRENDA BR48003
3. ATP + L-threonine = ADP + O-phospho-L-threonine
   enzyme: L-threonine kinase (EC 2.7.1.177)
   note: L-threonine kinase, pduX; natural substrates
   ids: KEGG R06531; MetaCyc RXN-8626; SABIO-RK 15510; BRENDA BR50002
Gene names in square brackets are Swiss-Prot proteins with that EC number.